RHEA:63616: prunetin + UDP-alpha-D-glucuronate = prunetin-C(8)-beta-D-glucuronide + UDP + H(+)

Left side:
- prunetin [prunetin-5-olate]: CHEBI:147403; formula C16H11O5, charge -1; SMILES COc1cc([O-])c2c(=O)c(-c3ccc(O)cc3)coc2c1
- UDP-alpha-D-glucuronate [UDP-α-D-glucuronate(3−)]: CHEBI:58052; formula C15H19N2O18P2, charge -3; SMILES O=C([O-])[C@H]1O[C@H](OP(=O)([O-])OP(=O)([O-])OC[C@H]2O[C@@H](n3ccc(=O)[nH]c3=O)[C@H](O)[C@@H]2O)[C@H](O)[C@@H](O)[C@@H]1O
Right side:
- prunetin-C(8)-beta-D-glucuronide [prunetin-C8-β-D-glucuronide(2−)]: CHEBI:147407; formula C22H18O11, charge -2; SMILES COc1cc([O-])c2c(=O)c(-c3ccc(O)cc3)coc2c1[C@@H]1O[C@H](C(=O)[O-])[C@@H](O)[C@H](O)[C@H]1O
- UDP [UDP(3−)]: CHEBI:58223; formula C9H11N2O12P2, charge -3; SMILES O=c1ccn([C@@H]2O[C@H](COP(=O)([O-])OP(=O)([O-])[O-])[C@@H](O)[C@H]2O)c(=O)[nH]1
- H(+) [hydron]: CHEBI:15378; formula H, charge 1; SMILES [H+]
Reaction SMILES (left to right): COC1=CC2=C(C(=O)C(C3=CC=C(O)C=C3)=CO2)C([O-])=C1.O=C1C=CN([C@@H]2O[C@H](COP(=O)([O-])OP(=O)([O-])O[C@H]3O[C@H](C(=O)[O-])[C@@H](O)[C@H](O)[C@H]3O)[C@@H](O)[C@H]2O)C(=O)N1>>COC1=C([C@@H]2O[C@H](C(=O)[O-])[C@@H](O)[C@H](O)[C@H]2O)C2=C(C(=O)C(C3=CC=C(O)C=C3)=CO2)C([O-])=C1.O=C1C=CN([C@@H]2O[C@H](COP(=O)([O-])OP(=O)([O-])[O-])[C@@H](O)[C@H]2O)C(=O)N1.[H+]
Status: approved, chemically balanced.
Gene Ontology function: GO:0015020 glucuronosyltransferase activity
Specific form of: glucuronate acceptor + UDP-alpha-D-glucuronate = acceptor beta-D-glucuronoside + UDP + H(+) (RHEA:21032)

Literature: PMID:18052087
